Pathway figure: Phenylpropanoid pathway, illustrating key enzymes (PAL, C4H, 4CL, CHS, CHI, F3H, and FLS for flavonoids; CCR and CAD for lignin) and branches
Paper: Stress-Associated Phenylpropanoid Metabolism and Nutritional Composition in Wild vs. MeJA-Elicited In Vitro Hypericum perforatum and Portulaca oleracea. Gulmira Zhakupova, et al. Metabolites. 2026 Mar;16(3). PMC13028527, F3

Caption: Schematic of phenylpropanoid pathway, illustrating key enzymes (PAL, C4H, 4CL, CHS, CHI, F3H, and FLS for flavonoids; CCR and CAD for lignin) and branches. Black arrows indicate main metabolic steps; red arrows indicate upregulated reactions/enzymes; dashed arrows indicate alternative pathways
